Akr1c14, aldo-keto reductase family 1, member C14 (Mus musculus)
============================================================

Lipid-related gene in the LIPID MAPS Proteome Database (LMP002095). Gene ID 105387. UniProt Q91WT7.

Synonyms: 9030611N15Rik; AW557061
Map Location: 13 A1 13
GO function: androsterone dehydrogenase activity (IDA)
GO process: hippocampus development (IEA)
Domains: Aldo/keto reductase; Aldo/keto reductase, conserved site; Aldo/keto reductase subgroup; NADP-dependent oxidoreductase domain